ubiquitin carboxyl-terminal hydrolase L3
KEGG ortholog K05609
Symbol: UCHL3, YUH1
EC: 3.4.19.12

Functional classification:
KEGG Orthology (KO) > Brite Hierarchies > Protein families: metabolism > Peptidases and inhibitors
KEGG Orthology (KO) > Brite Hierarchies > Protein families: genetic information processing > Ubiquitin system
Enzymes > 3. Hydrolases > 3.4  Acting on peptide bonds (peptidases) > 3.4.19  Omega peptidases > 3.4.19.12  ubiquitinyl hydrolase 1
Peptidases and inhibitors > Cysteine peptidases > Family C12: ubiquitin C-terminal hydrolase family
Ubiquitin system > Deubiquitinating enzyme (DUB) > Ubiquitin-specific proteases (UBPs) > UCH
Ubiquitin system > Deubiquitinating enzyme (DUB) > UBL-specific proteases (ULPs)

Genes in model organisms:
Homo sapiens (human): UCHL3
Mus musculus (house mouse): Uchl3, Uchl4
Drosophila melanogaster (fruit fly): Uch
Caenorhabditis elegans (nematode): ubh-1, ubh-3, ubh-2
Saccharomyces cerevisiae (budding yeast): YUH1
Arabidopsis thaliana (thale cress): UCH3
Rattus norvegicus (rat): Uchl3
Danio rerio (zebrafish): uchl3
Schizosaccharomyces pombe (fission yeast): uch1
Oryza sativa japonica (Japanese rice): 4330187, 4336569, 4337328

Cross-references:
GO: 0004843

References:
Setsuie R et al. Ubiquitin dimers control the hydrolase activity of UCH-L3. Neurochem Int 54:314-21 (2009) doi:10.1016/j.neuint.2008.12.013
Dennissen FJ et al. Mutant ubiquitin (UBB+1) associated with neurodegenerative disorders is hydrolyzed by ubiquitin C-terminal hydrolase L3 (UCH-L3). FEBS Lett 585:2568-74 (2011) doi:10.1016/j.febslet.2011.06.037
